Physiological factors affecting transcription of genes involved in the flavonoid biosynthetic pathway in different rice varieties
Physiological factors affecting transcription of genes involved in the flavonoid biosynthetic pathway in different rice varieties. Xiaoqiong Chen, et al. Plant Signal Behav. 2013 Dec;8(12):e27555. PMC4091216, F6

Figure 6. Comparison of expression levels of downstream genes in flavonoid biosynthesis pathway between red and black rice.
